L-threonine biosynthesis in Xylella fastidiosa (strain M23)

Class: Amino-acid biosynthesis

Sub-pathway: L-threonine from L-aspartate
Step 4 of 5: Homoserine kinase, gene thrB (XfasM23_1357), UniProt B2I5Y6, EC 2.7.1.39
  L-homoserine + ATP = O-phospho-L-homoserine + ADP + H(+) [RHEA:13985]
  Location: Cytoplasm
  Function: Catalyzes the ATP-dependent phosphorylation of L-homoserine to L-homoserine phosphate.
  Evidence for the pathway: by sequence model
